Automatic matches of the figure's words to Homo sapiens gene names (unchecked): PGF, MT-CO2, WNK3

Caption: Failure of endogenous regulation of wound-healing in idiopathic pulmonary fibrosis (IPF). Injuries to alveolar epithelial cells (AECs) result in upregulation of growth factor production, including tumour necrosis factor-alpha (TNF-α). Binding of TNF-α to TNF-α receptor (TNF-αR) activates the cyclooxygenase-2 (COX-2) pathway and induces synthesis of prostaglandins including prostaglandin E2 (PGE2) and 6-keto-prostaglandin F1α (PGF1α). Prostaglandins exert negative feedback control of AEC TNF-α expression and autocrine inhibition, through raised intracellular cAMP levels, of the connective tissue growth factor (CTGF) response to transforming growth factor-β. This results in limited and healthy wound healing, and prevents further progression to fibrosis. In IPF, however, myofibroblasts exhibit marked deficiencies in TNF-α receptor expression and COX-2 induction that result in reduced synthesis of prostaglandins, and a failure in the normal self-limiting wound-healing response (broken arrows), ultimately leading to fibrosis. PRs, prostaglandin receptors.
Paper: Growth factors in idiopathic pulmonary fibrosis: relative roles. Jeremy T Allen, et al. Respir Res. 2002;3(1):13-13. PMC64811, Figure 2
Pathway figure: Failure of endogenous regulation of wound-healing in idiopathic pulmonary fibrosis (IPF)
